Regulated entity: SALL2
Type: protein
Organism: Homo sapiens
Identifier: Q9Y467
Protein name: Sal-like protein 2

Curated causal relations that act on it:
- TFAP4 (Transcription factor AP-4) increases the expression of SALL2 by transcriptional regulation (indirect).
  Evidence (PMID 21228219; Homo sapiens, fibroblast): The transcription factor AP4 increases along with SALL2 in quiescent cells and positively regulates SALL2 expression.
- TGFB1 (Transforming growth factor beta-1 proprotein) represses the expression of SALL2 by transcriptional regulation (indirect).
  Evidence (PMID 21228219; Homo sapiens, fibroblast): TGFβ effectively inhibits expression of SALL2 and its regulator AP4 when added to quiescent fibroblasts.